Ammelide (cpd05639) in ModelSEED biochemistry

formula C3H4N4O2, charge 0, mass 128.0; SMILES Nc1nc(=O)[nH]c(=O)[nH]1; InChIKey YSKUZVBSHIWEFK-UHFFFAOYSA-N

Synonyms: 2,4-Dihydroxy-6-amino-1,3,5-triazine; 2,4-dihydroxy-6-amino-1,3,5-triazine; 6-amino-1,3,5-triazine-2,4-diol; ammedlide

KEGG C08734; MetaCyc CPD-7400; ChEBI 28134

Formed in:
- H2O + 2-Chloro-4-hydroxy-6-amino-1,3,5-triazine <=> Ammelide (rxn04775, EC 3.5.99.3)
- H2O + H+ + Ammeline => NH3 + Ammelide (rxn04778, EC 3.5.4.45, 3.5.99.-)
- H2O + 2-Chloro-4-hydroxy-6-amino-1,3,5-triazine <=> Cl- + Ammelide (rxn07177, EC 3.5.99.3)
Consumed in:
- H2O + H+ + Ammelide <=> NH3 + Cyanuric acid (rxn04776, EC 3.5.99.4)